Gtf2a2 (MGI:MGI:1933289)
Organism: Mus musculus
Type: Gene Ontology causal activity model

Annotated activities:
- Gtf2a2 has RNA polymerase II-specific DNA-binding transcription factor binding; input Mkx [physical interaction: PMID 19235719]